Regulator: THRAP3 (thyroid hormone receptor associated protein 3)
Species: Homo sapiens
Database: CollecTRI2
Regulator class: transcription cofactor
Content: signed links from curated resources and from text mining of abstracts (ExTRI2); counts in brackets are statements of an increase or a decrease

Activated targets (13):
- USP6 (ubiquitin specific peptidase 6): ExTRI2; PMID 15735689
- AR (androgen receptor): ExTRI2; PMID 26841317
- KLF5 (KLF transcription factor 5): ExTRI2; PMID 23525231
- BUB1 (BUB1 mitotic checkpoint serine/threonine kinase): ExTRI2; PMID 34923044
- FOS (Fos proto-oncogene, AP-1 transcription factor subunit): ExTRI2; PMID 37549548
- CEBPA (CCAAT enhancer binding protein alpha): ExTRI2; PMID 23525231
- CLOCK (clock circadian regulator): ExTRI2; PMID 24043798
- EGR2 (early growth response 2): ExTRI2; PMID 23525231
- FABP4 (fatty acid binding protein 4): ExTRI2; PMID 23525231
- ADIPOQ (adiponectin, C1Q and collagen domain containing): ExTRI2; PMID 23525231, 25316675
- CEBPB (CCAAT enhancer binding protein beta): ExTRI2; PMID 23525231
- CEBPD (CCAAT enhancer binding protein delta): ExTRI2; PMID 23525231
- BMAL1 (basic helix-loop-helix ARNT like 1): ExTRI2; PMID 24043798

Repressed targets (7):
- CASK (calcium/calmodulin dependent serine protein kinase): ExTRI2; PMID 32616519
- COL2A1 (collagen type II alpha 1 chain): ExTRI2 (0 up, 2 down); PMID 28770354
- PROX1 (prospero homeobox 1): ExTRI2; PMID 30135192
- PPARG (peroxisome proliferator activated receptor gamma): ExTRI2 (4 up, 2 down); PMID 34370683, 23525231, 25316675
- PTPRC (protein tyrosine phosphatase receptor type C): ExTRI2; PMID 20932480
- MADD (MAP kinase activating death domain): ExTRI2; PMID 32616519
- SOX9 (SRY-box transcription factor 9): ExTRI2 (0 up, 3 down); PMID 28770354

Targets with no sign in the literature, given a positive sign by the database's default rules (8):
- BRCA2 (BRCA2 DNA repair associated): ExTRI2; PMID 32010626
- CD40 (CD40 molecule): ExTRI2; PMID 30013183
- FANCD2 (FA complementation group D2): ExTRI2; PMID 32010626
- FANCL (FA complementation group L): ExTRI2; PMID 32010626
- NANOG (Nanog homeobox): ExTRI2; PMID 36499566
- PALB2 (partner and localizer of BRCA2): ExTRI2; PMID 32010626
- PTTG1IP (PTTG1 interacting protein): ExTRI2; PMID 33344916
- RAD51 (RAD51 recombinase): ExTRI2; PMID 32010626
